Text mining of the figure suggests these Homo sapiens genes: STING1, NFKB1, IRF3, CGAS

Caption: The CGAS-STING1 pathway. A critical cytosolic DNA sensor, CGAS elicits robust innate immune responses through the production of 2′3′-cGAMP, which binds and activates STING1 in response to DNA from pathogens or hosts. In addition, bacteria-produced CDNs can directly activate STING1 in a CGAS-independent manner. Activated STING1 exits the ER membrane and travels to Golgi via the ERGIC, leading to the production of type I IFNs by activating the TBK1-IRF3 pathway. STING1 also activates NFKB1-dependent pro-inflammatory cytokine expression. CDNs cytosolic cyclic dinucleotides, cGAMP cyclic GMP-AMP, CGAS cyclic GMP-AMP synthase, ER endoplasmic reticulum, ERGIC endoplasmic reticulum-Golgi intermediate compartment, IFN interferon, IKK IκB kinase, IRF3 interferon regulatory factor 3, NFKB1 nuclear factor kappa B subunit 1, STING1 stimulator of interferon response cGAMP interactor 1, TBK1 TANK binding kinase 1
Paper: The STING1 network regulates autophagy and cell death. Ruoxi Zhang, et al. Signal Transduct Target Ther. 2021;6:208. PMC8172903, F1
Pathway figure: STING1 network regulates autophagy and cell death
